Caption: MiRIntegrator analysis for hsa-miR-144-3p. Graphical representation of the miRNA-augmented KEGG pathway hsa04610 “Complement and coagulation cascades” obtained using MiRIntegrator (R package version 1.22, http://datad.github.io/mirIntegrator/, and R software version 3.5.1). The repression activity of hsa-miR-144-3p to its targets FGG, FGA and FGB genes is highlighted with a black oval.
Paper: Early downregulation of hsa-miR-144-3p in serum from drug-naïve Parkinson’s disease patients. Elisa Zago, et al. Sci Rep. 2022;12:1330. PMC8789812, F4
Pathway figure: Early downregulation of hsa-miR-144-3p in serum from drug-naïve Parkinson’s disease patients
